MNXR162854: Triacylglycerol acylhydrolase (14:0/20:5(5Z,8Z,11Z,14Z,17Z)/22:6(4Z,7Z,10Z,13Z,16Z,19Z))

Reaction: 1,2-Diacyl-sn-glycerol(14:0/20:5(5Z,8Z,11Z,14Z,17Z)) (MNXM1091508) + (4Z,7Z,10Z,13Z,16Z,19Z)-docosahexaenoate (MNXM7161) = Triacylglycerol (14:0/20:5(5Z,8Z,11Z,14Z,17Z)/22:6(4Z,7Z,10Z,13Z,16Z,19Z)) (MNXM1094170) + H2O (WATER)
Not balanced or not checked.
Compounds:
- 1,2-Diacyl-sn-glycerol(14:0/20:5(5Z,8Z,11Z,14Z,17Z)) (MNXM1091508; biggM:12dgr140205n3)
- (4Z,7Z,10Z,13Z,16Z,19Z)-docosahexaenoate (MNXM7161; chebi:77016), C22H31O2, charge -1, SMILES CC/C=C\C/C=C\C/C=C\C/C=C\C/C=C\C/C=C\CCC(=O)[O-]
- Triacylglycerol (14:0/20:5(5Z,8Z,11Z,14Z,17Z)/22:6(4Z,7Z,10Z,13Z,16Z,19Z)) (MNXM1094170; biggM:tag140205n3226n3)
- H2O (WATER; mnx:WATER), H2O, charge 0, SMILES [H]O[H]

The same reaction in each source database:
- BiGG TAGAH_MYRS_EPA_DHA_c (Triacylglycerol acylhydrolase (14:0/20:5(5Z,8Z,11Z,14Z,17Z)/22:6(4Z,7Z,10Z,13Z,16Z,19Z))): H+ + Cervonic acid, C22:6 n-3 + 1,2-Diacyl-sn-glycerol(14:0/20:5(5Z,8Z,11Z,14Z,17Z)) = H2O H2O + Triacylglycerol (14:0/20:5(5Z,8Z,11Z,14Z,17Z)/22:6(4Z,7Z,10Z,13Z,16Z,19Z))
